RNA 3'-terminal-phosphate (cpd12362) in ModelSEED biochemistry

formula C15H22O19P3R3, charge -4, mass 603.0

KEGG C03638

Consumed in:
- ATP + RNA 3'-terminal-phosphate <=> PPi + AMP + RNA terminal-2',3'-cyclic-phosphate (rxn06634, EC 6.5.1.4)
- GTP + RNA 3'-terminal-phosphate <=> PPi + GMP + RNA terminal-2',3'-cyclic-phosphate (rxn40308, EC 6.5.1.5)